GPM2 (SGD:S000002179)
GO-CAM causal activity model. Organism: Saccharomyces cerevisiae S288C.

Annotated activities:
- GPM2 has no recorded biological process [no data found: GO_REF:0000015]
- GPM2 has no recorded molecular function [no data found: GO_REF:0000015]
Other statements:
- GPM2 (located in cytoplasm) [direct assay: PMID 24146988]